Pathway: thiamine diphosphate biosynthesis
Organism: Acidovorax sp. (strain JS42)

Class: Cofactor biosynthesis

Member: Phosphomethylpyrimidine synthase, gene thiC (Ajs_3661), UniProt A1WBZ7, EC 4.1.99.17
  5-amino-1-(5-phospho-beta-D-ribosyl)imidazole + S-adenosyl-L-methionine = 4-amino-2-methyl-5-(phosphooxymethyl)pyrimidine + CO + 5'-deoxyadenosine + formate + L-methionine + 3 H(+) [RHEA:24840]
  Cofactors: [4Fe-4S] cluster
  Function: Catalyzes the synthesis of the hydroxymethylpyrimidine phosphate (HMP-P) moiety of thiamine from aminoimidazole ribotide (AIR) in a radical S-adenosyl-L-methionine (SAM)-dependent reaction.
  Evidence for the pathway: by sequence model
